References for The Cell Permeabiity Peptide (CPP) Family (TC 8.A.238)

Akama, K.T., L.I. Thompson, T.A. Milner, and B.S. McEwen. (2013). Post-synaptic density-95 (PSD-95) binding capacity of G-protein-coupled receptor 30 (GPR30), an estrogen receptor that can be identified in hippocampal dendritic spines. J. Biol. Chem. 288: 6438-6450.
Harders, R.H., T.H. Morthorst, L.E. Landgrebe, A.D. Lande, M.S. Fuglsang, S.B. Mortensen, V. Feteira-Montero, H.H. Jensen, J.B. Wesseltoft, and A. Olsen. (2024). CED-6/GULP and components of the clathrin-mediated endocytosis machinery act redundantly to correctly display CED-1 on the cell membrane in Caenorhabditis elegans. G3 (Bethesda) 14:.
Liu, Q.A. and M.O. Hengartner. (1999). Human CED-6 encodes a functional homologue of the Caenorhabditis elegans engulfment protein CED-6. Curr. Biol. 9: 1347-1350.
Noritake, J., Y. Fukata, T. Iwanaga, N. Hosomi, R. Tsutsumi, N. Matsuda, H. Tani, H. Iwanari, Y. Mochizuki, T. Kodama, Y. Matsuura, D.S. Bredt, T. Hamakubo, and M. Fukata. (2009). Mobile DHHC palmitoylating enzyme mediates activity-sensitive synaptic targeting of PSD-95. J. Cell Biol. 186: 147-160.
Smits, E., W. Van Criekinge, G. Plaetinck, and T. Bogaert. (1999). The human homologue of Caenorhabditis elegans CED-6 specifically promotes phagocytosis of apoptotic cells. Curr. Biol. 9: 1351-1354.